# Arotinolol
KEGG drug group DG01303

## Class
- Cardiovascular agent
- DG01466  Adrenergic receptor antagonist
- DG03180  alpha1 and beta-Adrenergic receptor antagonist
- DG01653  Antiarrhythmics
- DG01806  Class II antiarrhythmic agent
- DG03231  Antihypertensive
- DG03180  alpha1 and beta-Adrenergic receptor antagonist

## Members
- D07465  Arotinolol (INN)
- D01830  Arotinolol hydrochloride (JP18)  <JP>
